CP 80080
Drosophila melanogaster, Comparative Toxicogenomics Database, MeSH C105112

Interactions in context:
- CP 80080 inhibits the reaction [Amsacrine results in increased activity of TOP2 protein] (PMID 9062121)
- CP 80080 inhibits the reaction [CP 115953 results in increased activity of TOP2 protein] (PMID 9062121)
- CP 80080 inhibits the reaction [Etoposide results in increased activity of TOP2 protein] (PMID 9062121)
- CP 80080 inhibits the reaction [Genistein results in increased activity of TOP2 protein] (PMID 9062121)
